lipopolysaccharide, E coli O55-B5 (part 2 of 2)
Rattus norvegicus, Comparative Toxicogenomics Database, MeSH C482199

- Diclofenac inhibits the reaction [lipopolysaccharide, E coli O55-B5 results in increased expression of SOD2 mRNA] (PMID 23939143)
- leonurine inhibits the reaction [lipopolysaccharide, E coli O55-B5 results in decreased expression of SOD2 protein] (PMID 31005592)
- pyrrolidine dithiocarbamic acid inhibits the reaction [lipopolysaccharide, E coli O55-B5 results in increased expression of STAT3 mRNA] (PMID 11578593)
- [Sulindac co-treated with lipopolysaccharide, E coli O55-B5] affects the expression of SULT1B1 mRNA (PMID 20371263)
- [Sulindac co-treated with lipopolysaccharide, E coli O55-B5] affects the expression of SULT1E1 mRNA (PMID 20371263)
- [Sulindac co-treated with lipopolysaccharide, E coli O55-B5] affects the expression of SULT2A6 mRNA (PMID 20371263)
- [Sulindac co-treated with lipopolysaccharide, E coli O55-B5] affects the expression of TLR2 mRNA (PMID 20371263)
- 1,1-dimethylbutyl-1-deoxy-Delta(9)-THC inhibits the reaction [lipopolysaccharide, E coli O55-B5 results in increased expression of TNF protein] (PMID 30529211)
- 1-propyl-8-(4-sulfophenyl)xanthine inhibits the reaction [Simvastatin inhibits the reaction [lipopolysaccharide, E coli O55-B5 results in increased expression of TNF protein]] (PMID 33774062)
- 2-chloro-5-nitrobenzanilide inhibits the reaction [caryophyllene inhibits the reaction [lipopolysaccharide, E coli O55-B5 results in increased expression of TNF protein]] (PMID 30529211)
- 2-chloro-5-nitrobenzanilide inhibits the reaction [Rosiglitazone inhibits the reaction [lipopolysaccharide, E coli O55-B5 results in increased secretion of TNF protein]] (PMID 16539667)
- 3-(5-(2,3-dichlorophenyl)-1H-tetrazol-1-yl)methylpyridine inhibits the reaction [lipopolysaccharide, E coli O55-B5 results in increased expression of TNF protein] (PMID 37365769)
- Acetylcysteine inhibits the reaction [lipopolysaccharide, E coli O55-B5 results in increased expression of TNF protein] (PMID 30529211)
- Acetylcysteine promotes the reaction [caryophyllene inhibits the reaction [lipopolysaccharide, E coli O55-B5 results in increased expression of TNF protein]] (PMID 30529211)
- Ascorbic Acid deficiency promotes the reaction [lipopolysaccharide, E coli O55-B5 results in increased secretion of TNF protein] (PMID 30606963)
- Ascorbic Acid inhibits the reaction [lipopolysaccharide, E coli O55-B5 results in increased expression of TNF mRNA] (PMID 30606963)
- Ascorbic Acid inhibits the reaction [lipopolysaccharide, E coli O55-B5 results in increased secretion of TNF protein] (PMID 30606963)
- astaxanthine inhibits the reaction [lipopolysaccharide, E coli O55-B5 results in increased expression of TNF protein] (PMID 39873358)
- [Carbon Tetrachloride co-treated with lipopolysaccharide, E coli O55-B5] results in increased expression of TNF protein (PMID 15123356)
- caryophyllene inhibits the reaction [lipopolysaccharide, E coli O55-B5 results in increased expression of TNF protein] (PMID 30529211)
- Cholesterol, HDL inhibits the reaction [[lipopolysaccharide, E coli O55-B5 co-treated with Carbon Tetrachloride] results in increased expression of TNF protein] (PMID 15123356)
- Fluoxetine inhibits the reaction [lipopolysaccharide, E coli O55-B5 results in increased expression of TNF protein] (PMID 30529211)
- Fluoxetine promotes the reaction [caryophyllene inhibits the reaction [lipopolysaccharide, E coli O55-B5 results in increased expression of TNF protein]] (PMID 30529211)
- Fructose inhibits the reaction [lipopolysaccharide, E coli O55-B5 results in increased expression of TNF protein] (PMID 10090849)
- Imipramine inhibits the reaction [lipopolysaccharide, E coli O55-B5 results in increased expression of TNF protein] (PMID 30529211)
- Imipramine promotes the reaction [caryophyllene inhibits the reaction [lipopolysaccharide, E coli O55-B5 results in increased expression of TNF protein]] (PMID 30529211)
- iodopravadoline inhibits the reaction [1,1-dimethylbutyl-1-deoxy-Delta(9)-THC inhibits the reaction [lipopolysaccharide, E coli O55-B5 results in increased expression of TNF protein]] (PMID 30529211)
- iodopravadoline inhibits the reaction [caryophyllene inhibits the reaction [lipopolysaccharide, E coli O55-B5 results in increased expression of TNF protein]] (PMID 30529211)
- [lipopolysaccharide, E coli O55-B5 co-treated with Dimethyl Sulfoxide] results in increased expression of TNF protein (PMID 37365769)
- lipopolysaccharide, E coli O55-B5 results in increased expression of and results in increased secretion of TNF protein (PMID 39240701)
- NG-Nitroarginine Methyl Ester inhibits the reaction [lipopolysaccharide, E coli O55-B5 results in increased expression of TNF protein] (PMID 30529211)
- pyrrolidine dithiocarbamic acid inhibits the reaction [lipopolysaccharide, E coli O55-B5 results in increased expression of TNF mRNA] (PMID 11578593)
- Resveratrol inhibits the reaction [lipopolysaccharide, E coli O55-B5 results in increased expression of TNF protein] (PMID 15971681)
- Rosiglitazone inhibits the reaction [lipopolysaccharide, E coli O55-B5 results in increased secretion of TNF protein] (PMID 16539667)
- Simvastatin inhibits the reaction [lipopolysaccharide, E coli O55-B5 results in increased expression of TNF protein] (PMID 33774062)
- [Diclofenac co-treated with lipopolysaccharide, E coli O55-B5] results in increased expression of TXN1 protein (PMID 25772430)
- Diclofenac inhibits the reaction [lipopolysaccharide, E coli O55-B5 results in increased expression of TXN1 mRNA] (PMID 23939143)
- [Diclofenac co-treated with lipopolysaccharide, E coli O55-B5] results in increased expression of TXNRD1 protein (PMID 25772430)
- [Sulindac co-treated with lipopolysaccharide, E coli O55-B5] affects the expression of VCAM1 mRNA (PMID 20371263)
- [Sulindac co-treated with lipopolysaccharide, E coli O55-B5] affects the expression of XPO1 mRNA (PMID 20371263)

Effects on cell and tissue processes:
- lipopolysaccharide, E coli O55-B5 affects amino acid transport, in Hippocampus (PMID 38006911)
- [lipopolysaccharide, E coli O55-B5 affects amino acid transport] which results in decreased uptake of Glutamic Acid, in Hippocampus (PMID 38006911)
- jujuboside A inhibits the reaction [lipopolysaccharide, E coli O55-B5 results in increased apoptotic process], in Myocytes, Cardiac, Cells, Cultured (PMID 36502962)
- lipopolysaccharide, E coli O55-B5 results in increased apoptotic process, in Myocytes, Cardiac, Cells, Cultured (PMID 36502962)
- lipopolysaccharide, E coli O55-B5 results in increased apoptotic process, in Myoblasts, Cell Line (PMID 36502962)
- lipopolysaccharide, E coli O55-B5 affects carbohydrate transport, in Hippocampus (PMID 38006911)
- [lipopolysaccharide, E coli O55-B5 affects carbohydrate transport] which results in increased uptake of Glucose, in Hippocampus (PMID 38006911)
- 2-chloro-5-nitrobenzanilide inhibits the reaction [caryophyllene inhibits the reaction [lipopolysaccharide, E coli O55-B5 results in decreased cellular metabolic process]], in Brain, Neuroglia, Cell Line, Transformed (PMID 30529211)
- Acetylcysteine inhibits the reaction [lipopolysaccharide, E coli O55-B5 results in decreased cellular metabolic process], in Brain, Neuroglia, Cell Line, Transformed (PMID 30529211)
- Acetylcysteine promotes the reaction [caryophyllene inhibits the reaction [lipopolysaccharide, E coli O55-B5 results in decreased cellular metabolic process]], in Brain, Neuroglia, Cell Line, Transformed (PMID 30529211)
- caryophyllene inhibits the reaction [lipopolysaccharide, E coli O55-B5 results in decreased cellular metabolic process], in Brain, Neuroglia, Cell Line, Transformed (PMID 30529211)
- Fluoxetine inhibits the reaction [lipopolysaccharide, E coli O55-B5 results in decreased cellular metabolic process], in Brain, Neuroglia, Cell Line, Transformed (PMID 30529211)
- Fluoxetine promotes the reaction [caryophyllene inhibits the reaction [lipopolysaccharide, E coli O55-B5 results in decreased cellular metabolic process]], in Brain, Neuroglia, Cell Line, Transformed (PMID 30529211)
- Imipramine inhibits the reaction [lipopolysaccharide, E coli O55-B5 results in decreased cellular metabolic process], in Brain, Neuroglia, Cell Line, Transformed (PMID 30529211)
- Imipramine promotes the reaction [caryophyllene inhibits the reaction [lipopolysaccharide, E coli O55-B5 results in decreased cellular metabolic process]], in Brain, Neuroglia, Cell Line, Transformed (PMID 30529211)
- jujuboside A inhibits the reaction [lipopolysaccharide, E coli O55-B5 results in decreased cellular metabolic process], in Myocytes, Cardiac, Cells, Cultured (PMID 36502962)
- jujuboside A inhibits the reaction [lipopolysaccharide, E coli O55-B5 results in decreased cellular metabolic process], in Myoblasts, Cell Line (PMID 36502962)
- lipopolysaccharide, E coli O55-B5 results in decreased cellular metabolic process, in Brain, Neuroglia, Cell Line, Transformed (PMID 30529211)
- lipopolysaccharide, E coli O55-B5 results in decreased cellular metabolic process, in Myocytes, Cardiac, Cells, Cultured (PMID 36502962)
- lipopolysaccharide, E coli O55-B5 results in decreased cellular metabolic process, in Myoblasts, Cell Line (PMID 36502962)
- NG-Nitroarginine Methyl Ester inhibits the reaction [lipopolysaccharide, E coli O55-B5 results in decreased cellular metabolic process], in Brain, Neuroglia, Cell Line, Transformed (PMID 30529211)
- NG-Nitroarginine Methyl Ester promotes the reaction [caryophyllene inhibits the reaction [lipopolysaccharide, E coli O55-B5 results in decreased cellular metabolic process]], in Brain, Neuroglia, Cell Line, Transformed (PMID 30529211)
- lipopolysaccharide, E coli O55-B5 results in decreased creatinine metabolic process, in Serum (PMID 30606963)
- [lipopolysaccharide, E coli O55-B5 results in decreased creatinine metabolic process] which results in increased abundance of Creatinine, in Serum (PMID 30606963)
- 3-(5-(2,3-dichlorophenyl)-1H-tetrazol-1-yl)methylpyridine inhibits the reaction [[lipopolysaccharide, E coli O55-B5 results in increased detection of oxidative stress] which results in increased abundance of Malondialdehyde], in Liver (PMID 37365769)
- astaxanthine inhibits the reaction [[lipopolysaccharide, E coli O55-B5 results in increased detection of oxidative stress] which results in decreased abundance of Glutathione], in Lung (PMID 39873358)
- astaxanthine inhibits the reaction [[lipopolysaccharide, E coli O55-B5 results in increased detection of oxidative stress] which results in increased abundance of Malondialdehyde], in Lung (PMID 39873358)
- [lipopolysaccharide, E coli O55-B5 co-treated with Dimethyl Sulfoxide] results in increased detection of oxidative stress, in Liver (PMID 37365769)
- [[lipopolysaccharide, E coli O55-B5 co-treated with Dimethyl Sulfoxide] results in increased detection of oxidative stress] which results in decreased abundance of Glutathione, in Liver (PMID 37365769)
- [[lipopolysaccharide, E coli O55-B5 co-treated with Dimethyl Sulfoxide] results in increased detection of oxidative stress] which results in increased abundance of Malondialdehyde, in Liver (PMID 37365769)
- lipopolysaccharide, E coli O55-B5 results in increased detection of oxidative stress, in Liver (PMID 37365769)
- lipopolysaccharide, E coli O55-B5 results in increased detection of oxidative stress, in Lung (PMID 39873358)
- [lipopolysaccharide, E coli O55-B5 results in increased detection of oxidative stress] which results in decreased abundance of Glutathione, in Liver (PMID 37365769)
- [lipopolysaccharide, E coli O55-B5 results in increased detection of oxidative stress] which results in decreased abundance of Glutathione, in Lung (PMID 39873358)
- [lipopolysaccharide, E coli O55-B5 results in increased detection of oxidative stress] which results in increased abundance of Malondialdehyde, in Liver (PMID 37365769)
- [lipopolysaccharide, E coli O55-B5 results in increased detection of oxidative stress] which results in increased abundance of Malondialdehyde, in Lung (PMID 39873358)
- lipopolysaccharide, E coli O55-B5 results in decreased estrous cycle (PMID 28870491)
- 1,1-dimethylbutyl-1-deoxy-Delta(9)-THC inhibits the reaction [[lipopolysaccharide, E coli O55-B5 affects glutathione metabolic process] which results in decreased abundance of Glutathione], in Brain, Neuroglia, Cell Line, Transformed (PMID 30529211)
- 2-chloro-5-nitrobenzanilide inhibits the reaction [caryophyllene inhibits the reaction [[lipopolysaccharide, E coli O55-B5 affects glutathione metabolic process] which results in decreased abundance of Glutathione]], in Brain, Neuroglia, Cell Line, Transformed (PMID 30529211)
- Acetylcysteine inhibits the reaction [[lipopolysaccharide, E coli O55-B5 affects glutathione metabolic process] which results in decreased abundance of Glutathione], in Brain, Neuroglia, Cell Line, Transformed (PMID 30529211)
- Acetylcysteine promotes the reaction [caryophyllene inhibits the reaction [[lipopolysaccharide, E coli O55-B5 affects glutathione metabolic process] which results in decreased abundance of Glutathione]], in Brain, Neuroglia, Cell Line, Transformed (PMID 30529211)
- caryophyllene inhibits the reaction [[lipopolysaccharide, E coli O55-B5 affects glutathione metabolic process] which results in decreased abundance of Glutathione], in Brain, Neuroglia, Cell Line, Transformed (PMID 30529211)
- Fluoxetine inhibits the reaction [[lipopolysaccharide, E coli O55-B5 affects glutathione metabolic process] which results in decreased abundance of Glutathione], in Brain, Neuroglia, Cell Line, Transformed (PMID 30529211)
- Fluoxetine promotes the reaction [caryophyllene inhibits the reaction [[lipopolysaccharide, E coli O55-B5 affects glutathione metabolic process] which results in decreased abundance of Glutathione]], in Brain, Neuroglia, Cell Line, Transformed (PMID 30529211)
- Imipramine inhibits the reaction [[lipopolysaccharide, E coli O55-B5 affects glutathione metabolic process] which results in decreased abundance of Glutathione], in Brain, Neuroglia, Cell Line, Transformed (PMID 30529211)
- Imipramine promotes the reaction [caryophyllene inhibits the reaction [[lipopolysaccharide, E coli O55-B5 affects glutathione metabolic process] which results in decreased abundance of Glutathione]], in Brain, Neuroglia, Cell Line, Transformed (PMID 30529211)
- iodopravadoline inhibits the reaction [1,1-dimethylbutyl-1-deoxy-Delta(9)-THC inhibits the reaction [[lipopolysaccharide, E coli O55-B5 affects glutathione metabolic process] which results in decreased abundance of Glutathione]], in Brain, Neuroglia, Cell Line, Transformed (PMID 30529211)
- iodopravadoline inhibits the reaction [caryophyllene inhibits the reaction [[lipopolysaccharide, E coli O55-B5 affects glutathione metabolic process] which results in decreased abundance of Glutathione]], in Brain, Neuroglia, Cell Line, Transformed (PMID 30529211)
- lipopolysaccharide, E coli O55-B5 affects glutathione metabolic process, in Brain, Neuroglia, Cell Line, Transformed (PMID 30529211)
- lipopolysaccharide, E coli O55-B5 affects glutathione metabolic process, in Hippocampus (PMID 38006911)
- [lipopolysaccharide, E coli O55-B5 affects glutathione metabolic process] which results in decreased abundance of Glutathione, in Brain, Neuroglia, Cell Line, Transformed (PMID 30529211)
- [lipopolysaccharide, E coli O55-B5 affects glutathione metabolic process] which results in decreased abundance of Glutathione, in Hippocampus (PMID 38006911)
- NG-Nitroarginine Methyl Ester inhibits the reaction [[lipopolysaccharide, E coli O55-B5 affects glutathione metabolic process] which results in decreased abundance of Glutathione], in Brain, Neuroglia, Cell Line, Transformed (PMID 30529211)
- NG-Nitroarginine Methyl Ester promotes the reaction [caryophyllene inhibits the reaction [[lipopolysaccharide, E coli O55-B5 affects glutathione metabolic process] which results in decreased abundance of Glutathione]], in Brain, Neuroglia, Cell Line, Transformed (PMID 30529211)
- 1-propyl-8-(4-sulfophenyl)xanthine inhibits the reaction [Simvastatin inhibits the reaction [lipopolysaccharide, E coli O55-B5 results in increased inflammatory response]], in Lung (PMID 33774062)
- lipopolysaccharide, E coli O55-B5 results in increased inflammatory response, in Lung (PMID 33774062)
- lipopolysaccharide, E coli O55-B5 results in increased inflammatory response, in Hippocampus (PMID 38006911)
- Simvastatin inhibits the reaction [lipopolysaccharide, E coli O55-B5 results in increased inflammatory response], in Lung (PMID 33774062)
- lipopolysaccharide, E coli O55-B5 results in increased lactate dehydrogenase activity, in Myocytes, Cardiac, Cells, Cultured (PMID 21540803)
- lipopolysaccharide, E coli O55-B5 results in decreased memory (PMID 38006911)
- leonurine inhibits the reaction [lipopolysaccharide, E coli O55-B5 results in increased negative regulation of cell population proliferation], in Myocytes, Cardiac, Cell Line (PMID 31005592)
- lipopolysaccharide, E coli O55-B5 results in increased negative regulation of cell population proliferation, in Myocytes, Cardiac, Cell Line (PMID 31005592)
- 1,1-dimethylbutyl-1-deoxy-Delta(9)-THC inhibits the reaction [[lipopolysaccharide, E coli O55-B5 affects nitric oxide metabolic process] which results in increased abundance of Nitric Oxide], in Brain, Neuroglia, Cell Line, Transformed (PMID 30529211)
- 2-chloro-5-nitrobenzanilide inhibits the reaction [caryophyllene inhibits the reaction [[lipopolysaccharide, E coli O55-B5 affects nitric oxide metabolic process] which results in increased abundance of Nitric Oxide]], in Brain, Neuroglia, Cell Line, Transformed (PMID 30529211)
- Acetylcysteine inhibits the reaction [[lipopolysaccharide, E coli O55-B5 affects nitric oxide metabolic process] which results in increased abundance of Nitric Oxide], in Brain, Neuroglia, Cell Line, Transformed (PMID 30529211)
- Ascorbic Acid inhibits the reaction [lipopolysaccharide, E coli O55-B5 results in increased nitric oxide metabolic process], in Serum (PMID 30606963)
- Ascorbic Acid inhibits the reaction [[lipopolysaccharide, E coli O55-B5 results in increased nitric oxide metabolic process] which results in increased abundance of Nitrogen Oxides], in Serum (PMID 30606963)
- caryophyllene inhibits the reaction [[lipopolysaccharide, E coli O55-B5 affects nitric oxide metabolic process] which results in increased abundance of Nitric Oxide], in Brain, Neuroglia, Cell Line, Transformed (PMID 30529211)
- Fluoxetine inhibits the reaction [[lipopolysaccharide, E coli O55-B5 affects nitric oxide metabolic process] which results in increased abundance of Nitric Oxide], in Brain, Neuroglia, Cell Line, Transformed (PMID 30529211)
- Fluoxetine promotes the reaction [caryophyllene inhibits the reaction [[lipopolysaccharide, E coli O55-B5 affects nitric oxide metabolic process] which results in increased abundance of Nitric Oxide]], in Brain, Neuroglia, Cell Line, Transformed (PMID 30529211)
- Imipramine inhibits the reaction [[lipopolysaccharide, E coli O55-B5 affects nitric oxide metabolic process] which results in increased abundance of Nitric Oxide], in Brain, Neuroglia, Cell Line, Transformed (PMID 30529211)
- Imipramine promotes the reaction [caryophyllene inhibits the reaction [[lipopolysaccharide, E coli O55-B5 affects nitric oxide metabolic process] which results in increased abundance of Nitric Oxide]], in Brain, Neuroglia, Cell Line, Transformed (PMID 30529211)
- iodopravadoline inhibits the reaction [1,1-dimethylbutyl-1-deoxy-Delta(9)-THC inhibits the reaction [[lipopolysaccharide, E coli O55-B5 affects nitric oxide metabolic process] which results in increased abundance of Nitric Oxide]], in Brain, Neuroglia, Cell Line, Transformed (PMID 30529211)
- iodopravadoline inhibits the reaction [caryophyllene inhibits the reaction [[lipopolysaccharide, E coli O55-B5 affects nitric oxide metabolic process] which results in increased abundance of Nitric Oxide]], in Brain, Neuroglia, Cell Line, Transformed (PMID 30529211)
- lipopolysaccharide, E coli O55-B5 affects nitric oxide metabolic process, in Brain, Neuroglia, Cell Line, Transformed (PMID 30529211)
- [lipopolysaccharide, E coli O55-B5 affects nitric oxide metabolic process] which results in increased abundance of Nitric Oxide, in Brain, Neuroglia, Cell Line, Transformed (PMID 30529211)
- lipopolysaccharide, E coli O55-B5 results in increased nitric oxide metabolic process, in Serum (PMID 30606963)
- [lipopolysaccharide, E coli O55-B5 results in increased nitric oxide metabolic process] which results in increased abundance of Nitrogen Oxides, in Serum (PMID 30606963)
- NG-Nitroarginine Methyl Ester inhibits the reaction [[lipopolysaccharide, E coli O55-B5 affects nitric oxide metabolic process] which results in increased abundance of Nitric Oxide], in Brain, Neuroglia, Cell Line, Transformed (PMID 30529211)
- leonurine inhibits the reaction [lipopolysaccharide, E coli O55-B5 results in increased positive regulation of apoptotic process], in Myocytes, Cardiac, Cell Line (PMID 31005592)
- lipopolysaccharide, E coli O55-B5 results in increased positive regulation of apoptotic process, in Myocytes, Cardiac, Cell Line (PMID 31005592)
- leonurine inhibits the reaction [lipopolysaccharide, E coli O55-B5 results in increased positive regulation of protein import into nucleus], in Myocytes, Cardiac, Cell Line (PMID 31005592)
- leonurine inhibits the reaction [[lipopolysaccharide, E coli O55-B5 results in increased positive regulation of protein import into nucleus] which affects the localization of RELA protein], in Myocytes, Cardiac, Cell Line (PMID 31005592)
- lipopolysaccharide, E coli O55-B5 results in increased positive regulation of protein import into nucleus, in Myocytes, Cardiac, Cell Line (PMID 31005592)
- [lipopolysaccharide, E coli O55-B5 results in increased positive regulation of protein import into nucleus] which affects the localization of RELA protein, in Myocytes, Cardiac, Cell Line (PMID 31005592)
- leonurine inhibits the reaction [lipopolysaccharide, E coli O55-B5 results in increased positive regulation of reactive oxygen species biosynthetic process], in Myocytes, Cardiac, Cell Line (PMID 31005592)
- lipopolysaccharide, E coli O55-B5 results in increased positive regulation of reactive oxygen species biosynthetic process, in Myocytes, Cardiac, Cell Line (PMID 31005592)
- 1,1-dimethylbutyl-1-deoxy-Delta(9)-THC inhibits the reaction [[lipopolysaccharide, E coli O55-B5 affects reactive oxygen species metabolic process] which results in increased abundance of Reactive Oxygen Species], in Brain, Neuroglia, Cell Line, Transformed (PMID 30529211)
- 2-chloro-5-nitrobenzanilide inhibits the reaction [caryophyllene inhibits the reaction [[lipopolysaccharide, E coli O55-B5 affects reactive oxygen species metabolic process] which results in increased abundance of Reactive Oxygen Species]], in Brain, Neuroglia, Cell Line, Transformed (PMID 30529211)
- Acetylcysteine inhibits the reaction [[lipopolysaccharide, E coli O55-B5 affects reactive oxygen species metabolic process] which results in increased abundance of Reactive Oxygen Species], in Brain, Neuroglia, Cell Line, Transformed (PMID 30529211)
- Acetylcysteine promotes the reaction [caryophyllene inhibits the reaction [[lipopolysaccharide, E coli O55-B5 affects reactive oxygen species metabolic process] which results in increased abundance of Reactive Oxygen Species]], in Brain, Neuroglia, Cell Line, Transformed (PMID 30529211)
- caryophyllene inhibits the reaction [[lipopolysaccharide, E coli O55-B5 affects reactive oxygen species metabolic process] which results in increased abundance of Reactive Oxygen Species], in Brain, Neuroglia, Cell Line, Transformed (PMID 30529211)
- Fluoxetine inhibits the reaction [[lipopolysaccharide, E coli O55-B5 affects reactive oxygen species metabolic process] which results in increased abundance of Reactive Oxygen Species], in Brain, Neuroglia, Cell Line, Transformed (PMID 30529211)
- Fluoxetine promotes the reaction [caryophyllene inhibits the reaction [[lipopolysaccharide, E coli O55-B5 affects reactive oxygen species metabolic process] which results in increased abundance of Reactive Oxygen Species]], in Brain, Neuroglia, Cell Line, Transformed (PMID 30529211)
- Imipramine inhibits the reaction [[lipopolysaccharide, E coli O55-B5 affects reactive oxygen species metabolic process] which results in increased abundance of Reactive Oxygen Species], in Brain, Neuroglia, Cell Line, Transformed (PMID 30529211)
- Imipramine promotes the reaction [caryophyllene inhibits the reaction [[lipopolysaccharide, E coli O55-B5 affects reactive oxygen species metabolic process] which results in increased abundance of Reactive Oxygen Species]], in Brain, Neuroglia, Cell Line, Transformed (PMID 30529211)
- iodopravadoline inhibits the reaction [1,1-dimethylbutyl-1-deoxy-Delta(9)-THC inhibits the reaction [[lipopolysaccharide, E coli O55-B5 affects reactive oxygen species metabolic process] which results in increased abundance of Reactive Oxygen Species]], in Brain, Neuroglia, Cell Line, Transformed (PMID 30529211)
- iodopravadoline inhibits the reaction [caryophyllene inhibits the reaction [[lipopolysaccharide, E coli O55-B5 affects reactive oxygen species metabolic process] which results in increased abundance of Reactive Oxygen Species]], in Brain, Neuroglia, Cell Line, Transformed (PMID 30529211)
- lipopolysaccharide, E coli O55-B5 affects reactive oxygen species metabolic process, in Brain, Neuroglia, Cell Line, Transformed (PMID 30529211)
- [lipopolysaccharide, E coli O55-B5 affects reactive oxygen species metabolic process] which results in increased abundance of Reactive Oxygen Species, in Brain, Neuroglia, Cell Line, Transformed (PMID 30529211)
- NG-Nitroarginine Methyl Ester inhibits the reaction [[lipopolysaccharide, E coli O55-B5 affects reactive oxygen species metabolic process] which results in increased abundance of Reactive Oxygen Species], in Brain, Neuroglia, Cell Line, Transformed (PMID 30529211)
- NG-Nitroarginine Methyl Ester promotes the reaction [caryophyllene inhibits the reaction [[lipopolysaccharide, E coli O55-B5 affects reactive oxygen species metabolic process] which results in increased abundance of Reactive Oxygen Species]], in Brain, Neuroglia, Cell Line, Transformed (PMID 30529211)
- lipopolysaccharide, E coli O55-B5 results in decreased spermatid development, in Epididymis (PMID 29311626)
- [lipopolysaccharide, E coli O55-B5 co-treated with Dimethyl Sulfoxide] results in decreased superoxide dismutase activity, in Liver (PMID 37365769)
- lipopolysaccharide, E coli O55-B5 results in decreased superoxide dismutase activity, in Liver (PMID 37365769)
- lipopolysaccharide, E coli O55-B5 results in decreased urate metabolic process, in Serum (PMID 30606963)
- [lipopolysaccharide, E coli O55-B5 results in decreased urate metabolic process] which results in increased abundance of Urea, in Serum (PMID 30606963)
- lipopolysaccharide, E coli O55-B5 results in decreased visual learning (PMID 38006911)
